# KSR1
Organism: Homo sapiens
Identifier: Q8IVT5
Protein name: Kinase suppressor of Ras 1

Regulation collected from pathway and interaction resources:
MARK3 (MAP/microtubule affinity-regulating kinase 3) inhibits KSR1 [HINT, HPRD, REACH, SIGNOR, Sparser; PMID 11741534, 29089450, 12932339, 16757328, 19766101, 22206009, 24095280, 24525234, 28333549, 29026529]
PPP2CA (Serine/threonine-protein phosphatase 2A catalytic subunit alpha isoform) activates KSR1 [ACSN, Wang; PMID 10995457, 16680151, 18039929, 18042541, 18588945]
BRAP (BRCA1-associated protein) inhibits KSR1 [BioGRID, HINT, InnateDB, SIGNOR; PMID 18796711, 14724641, 18332145, 23105109]
PPP2R2A (Serine/threonine-protein phosphatase 2A 55 kDa regulatory subunit B alpha isoform) activates KSR1 [HINT, SignaLink3, Wang; PMID 24525234, 27086506, 15664191, 23331499]
RAF1 (RAF proto-oncogene serine/threonine-protein kinase) activates KSR1 [HINT, HPRD, KEGG, Wang; PMID 11741534, 24929361, 37045861, 15520859]
MAPK1 (Mitogen-activated protein kinase 1) inhibits KSR1 [HPRD, HPRD-phos, NCI-PID, PhosphoSite, Wang, iPTMnet, phosphoELM; PMID 18669648, 9858547, 19541618]
NME1 (Nucleoside diphosphate kinase A) inhibits KSR1 [HPRD, REACH, SIGNOR, Sparser, iPTMnet; PMID 12105213, 12536071, 25748386]
BRAF (Serine/threonine-protein kinase B-raf) activates KSR1 [ACSN, InnateDB, Wang; PMID 17613518, 18332145]
MAP3K7 (Mitogen-activated protein kinase kinase kinase 7) inhibits KSR1 [PhosphoSite, SIGNOR, iPTMnet; PMID 12941695, 11741534]
MARK2 (Serine/threonine-protein kinase MARK2) inhibits KSR1 [REACH, SIGNOR, Sparser; PMID 22206009, 31481497]
MAPK3 (Mitogen-activated protein kinase 3) inhibits KSR1 [NCI-PID, Wang; PMID 19541618]
Signalling regulators without a cited paper, each activates KSR1: PPP2R1A [Wang]
Signalling regulators without a cited paper, each inhibits KSR1: PPP2R2B [Wang]
Signalling regulators without a cited paper, each acts on KSR1: PRKACA [PhosphoSite, iPTMnet]
CTCF (Transcriptional repressor CTCF) induces transcription of KSR1 [DoRothEA-A, ORegAnno, PAZAR, ReMap, DoRothEA confidence A; PMID 22951020]
FOXP3 (Forkhead box protein P3) regulates transcription of KSR1 [HTRIdb; PMID 20554955]
ZNF263 (Zinc finger protein 263) regulates transcription of KSR1 [PAZAR, ReMap, DoRothEA confidence B; PMID 19887448]
hsa-miR-378a-3p targets the mRNA of KSR1 [miRTarBase; PMID 23625957]
Phosphorylation at Thr137 by MAPK1 [HPRD, KEA, PhosphoSite, phosphoELM; PMID 18669648, 9858547]
Phosphorylation at Thr151 by MAPK1 [HPRD, KEA, PhosphoSite; PMID 9858547]
Phosphorylation at Thr274 by MAPK1 [KEA, NCI-PID; PMID 9858547, 19541618]
Phosphorylation at Ser320 by MAPK1 [HPRD, KEA; PMID 9858547]
Phosphorylation at Ser334 by MAPK1 [HPRD, NCI-PID; PMID 19541618, 9858547]
Phosphorylation at Ser406 by MARK3 [REACH, SIGNOR, Sparser; PMID 11741534, 12932339, 16757328, 19766101, 22206009, 24095280, 24525234, 28333549, 29026529]; NME1 [REACH, SIGNOR, Sparser; PMID 12105213, 12536071, 25748386]; MARK2 [REACH, SIGNOR, Sparser; PMID 22206009, 31481497]; MAP3K7 [PhosphoSite, SIGNOR; PMID 11741534]
Phosphorylation at Ser751 by PRKACA [PhosphoSite]
Phosphorylation at Ser888 by PRKACA [PhosphoSite]
Binding partners, no direction known: EPHB2 [ACSN, HPRD; PMID 17613518, 11940661]

Intercellular roles and location: intracellular, plasma membrane, receptor
NetPath pathways: Brain-derived neurotrophic factor (BDNF); Epidermal growth factor receptor (EGFR)
SignaLink pathways: Receptor tyrosine kinase